Regulated operon: ywaD
Organism: Bacillus subtilis 168
Source: DBTBS 4.1

Genes
Genes Synonyms Direction Genome position Function COG ID
ywaD ipa-8r + 3948555..3949922 COG2234R

Operon evidence: Genome analysis; downstream genes are on the opposite strand
Reference: Presecan E, et al. (1997)

Promoters

No Data

Terminator

Terminator sequence Absolute position Position from stop codon Free energy [kcal/mol] Downstream of
AAAAAGACGGCACTTGGGTGCCGTCTTTTTTAATCCACTT
     >>>>>>>>    <<<<<<<<
3949928..3949947
6..25
-16.2
ywaD
